Prenoxdiazine
KEGG drug group DG01090

## Members
D07392  Prenoxdiazine (INN)
D08417  Prenoxdiazine hydrochloride

## Comment
ATC code: R05DB18
